adenine and adenosine salvage II

Organism: Pseudomonas aeruginosa PAO1
Source: PAMDB

Proteins:
adenine deaminase (PA0148)

Metabolites:
Adenosine diphosphate; Phosphate; Inosinic acid; Ribose 1-phosphate; Inosine; Water; Ammonium; Adenine; Adenosine; Hydrogen Ion; Adenosine triphosphate